Organism: Escherichia coli O6:K15:H31 (strain 536 / UPEC)

Sub-pathway: pyridoxine 5'-phosphate from D-erythrose 4-phosphate
Step 1 of 5: D-erythrose-4-phosphate dehydrogenase, gene epd (ECP_2916), UniProt Q0TDS9, EC 1.2.1.72
  D-erythrose 4-phosphate + NAD(+) + H2O = 4-phospho-D-erythronate + NADH + 2 H(+) [RHEA:12056]
  Location: Cytoplasm
  Evidence for the pathway: by sequence model
Step 2 of 5: Erythronate-4-phosphate dehydrogenase, gene pdxB (ECP_2359), UniProt Q0TFC6, EC 1.1.1.290
  4-phospho-D-erythronate + NAD(+) = (R)-3-hydroxy-2-oxo-4-phosphooxybutanoate + NADH + H(+) [RHEA:18829]
  Location: Cytoplasm
  Evidence for the pathway: by sequence model
Step 3 of 5: Phosphoserine aminotransferase, gene serC (ECP_0918), UniProt Q0TJE6, EC 2.6.1.52
  O-phospho-L-serine + 2-oxoglutarate = 3-phosphooxypyruvate + L-glutamate [RHEA:14329]
  4-(phosphooxy)-L-threonine + 2-oxoglutarate = (R)-3-hydroxy-2-oxo-4-phosphooxybutanoate + L-glutamate [RHEA:16573]
  Cofactors: pyridoxal 5'-phosphate
  Location: Cytoplasm
  Function: Catalyzes the reversible conversion of 3-phosphohydroxypyruvate to phosphoserine and of 3-hydroxy-2-oxo-4-phosphonooxybutanoate to phosphohydroxythreonine.
  Evidence for the pathway: by sequence model

Pathway: pyridoxine 5'-phosphate biosynthesis (cofactor biosynthesis) in Escherichia coli O6:K15:H31 (strain 536 / UPEC).
